One subsystem of Human-GEM, a genome-scale metabolic model of Homo sapiens: 7 reactions and 6 genes.

1. Thiamin diphosphate phosphohydrolase, EC 3.6.1.15
   H2O + thiamin-PP → H+ + Pi + thiamin-P  (mitochondria)
   Genes: NTPCR

2. pyruvate:thiamin diphosphate acetaldehydetransferase (decarboxylating), EC 1.2.4.1
   H+ + pyruvate + thiamin-PP → 2-(alpha-hydroxyethyl)thiamine-diphosphate + CO2  (mitochondria)
   Genes: (PDHA1 and PDHB) or (PDHA2 and PDHB)

3. ATP:thiamine diphosphotransferase, EC 2.7.6.2
   ATP + thiamin → AMP + H+ + thiamin-PP  (cytosol)
   Genes: TPK1

4. ATP:thiamine-diphosphate phosphotransferase, EC 2.7.6.2
   ATP + thiamin-PP → ADP + thiamin-PPP  (cytosol)
   Genes: TPK1

5. Thiamin-triphosphate phosphohydrolase, EC 3.6.1.28
   H2O + thiamin-PPP → H+ + Pi + thiamin-PP  (cytosol)
   Genes: THTPA

6. Thiamin diphosphate phosphohydrolase, EC 3.6.1.15
   H2O + thiamin-PP → H+ + Pi + thiamin-P  (cytosol)
   Genes: NTPCR

7. thiamin monophosphate phosphohydrolase
   H2O + thiamin-P → Pi + thiamin  (cytosol)

Genes: TPK1, THTPA, NTPCR, PDHA1, PDHB, PDHA2

Subsystem: Thiamine metabolism